Ctnna1: innate immunity interactions
Curated in InnateDB. Organism: Mus musculus.

- Eed physically associates with Ctnna1 (physical association). coimmunoprecipitation, stem cell, embryo, PMID 24457600